Reaction: CO2 (MNXM13) + [Dihydrolipoyllysine-residue succinyltransferase] S-glutaryldihydrolipoyllysine (MNXM740465) = 2-oxoadipate (MNXM263) + Enzyme N6-(lipoyl)lysine (MNXM741250)
Not balanced or not checked.
Compounds:
- CO2 (MNXM13; chebi:16526), CO2, charge 0, SMILES O=C=O
- [Dihydrolipoyllysine-residue succinyltransferase] S-glutaryldihydrolipoyllysine (MNXM740465; keggC:C06157), C13H22NO4S2*, charge 0, SMILES [*]NC(=O)CCCC[C@@H](S)CCSC(=O)CCCC(=O)O
- 2-oxoadipate (MNXM263; chebi:57499), C6H6O5, charge -2, SMILES O=C([O-])CCCC(=O)C(=O)[O-]
- Enzyme N6-(lipoyl)lysine (MNXM741250; keggC:C15972), C8H14NOS2*, charge 0, SMILES [*]NC(=O)CCCC[C@@H]1CCSS1

The same reaction in each source database:
- KEGG: 2-Oxoadipate + Enzyme N6-(lipoyl)lysine <=> [Dihydrolipoyllysine-residue succinyltransferase] S-glutaryldihydrolipoyllysine + CO2

Names: 2-oxoadipate:[dihydrolipoyllysine-residue succinyltransferase]-lipoyllysine 2-oxidoreductase (decarboxylating)
EC numbers: 1.2.4.-
Source identifiers: KEGG R01940
MetaNetX MNXR107241
